GABBR1 (Homo sapiens): relations recorded in Comparative Toxicogenomics Database
Pathway Commons computed the links between genes from records about chemicals. Many just mean that two genes share a chemical or a treatment in the cited papers.

GABBR1 has its expression controlled by NOG [PMID 27188386].
GABBR1 has its state changed by ABAT [PMID 11125035, 15627515]; ADRA1A [PMID 15627515, 20030735]; ADRA1B [PMID 15627515, 20030735]; ADRA1D [PMID 15627515, 20030735]; ADRA2A [PMID 15627515, 20030735]; ADRA2B [PMID 15627515, 20030735]; ADRA2C [PMID 15627515, 20030735]; AGT [PMID 15627515, 18331727]; AKT1 [PMID 15627515, 16094411]; AQP7 [PMID 11972053, 32406909]; AQP9 [PMID 11972053, 19341753, 32406909]; AS3MT [PMID 28537708, 32406909]; ATP2B1 [PMID 15627515, 16452157]; ATP2B4 [PMID 15627515, 16452157]; BDKRB1 [PMID 15627515]; BDKRB2 [PMID 15363968, 15627515, 17571167, 18054572]; C5 [PMID 15627515, 19284563, 19346296]; CASR [PMID 15627515, 17041782, 19781536, 21562303]; CAV3 [PMID 15627515, 21294223]; CCL11 [PMID 10984371, 15627515]; CCL13 [PMID 10984371, 15627515]; CCL2 [PMID 10984371, 15627515, 16771778]; CCL5 [PMID 10984371, 15627515]; CCL7 [PMID 10984371, 15627515]; CCR10 [PMID 12055238, 15627515].
GABBR1 has its state changed by CCR4 [PMID 12055238, 15627515]; CCR8 [PMID 12055238, 15627515]; CCR9 [PMID 12055238, 15627515]; CD28 [PMID 14607919, 15627515]; CHRM1 [PMID 12456425, 15627515]; CHRNA7 [PMID 15627515, 21051662, 21715663]; CHRNB2 [PMID 15627515, 21715663]; CTSL [PMID 23968587, 32406909]; CXCL10 [PMID 15627515, 25833952]; CXCL12 [PMID 10984371, 11872090, 15627515]; CXCL2 [PMID 15627515, 25833952]; CXCL5 [PMID 15627515, 25833952]; CXCL8 [PMID 10984371, 11298490, 15627515, 15748943]; CXCL9 [PMID 12517959, 15627515, 25833952]; CXCR1 [PMID 11298490, 12055238, 15627515]; CXCR2 [PMID 11298490, 15627515, 25833952]; CXCR3 [PMID 12055238, 12517959, 15627515, 25833952]; CXCR4 [PMID 12055238, 15627515]; CXCR5 [PMID 12055238, 15627515]; CYP2E1 [PMID 15627515, 19028543]; CYSLTR1 [PMID 8014876, 9934474, 10391245, 10462554, 10509933, 11093801 and 6 more]; CYSLTR2 [PMID 11093801, 15627515]; EDN1 [PMID 15627515, 19429182]; EGF [PMID 11527950, 15627515]; ESR1 [PMID 11125035, 15627515, 19211896].
GABBR1 has its state changed by F2 [PMID 2125206, 15627515, 22244921]; F2RL1 [PMID 15627515, 16793902, 17571167]; F2RL3 [PMID 15627515, 16702038]; GAD1 [PMID 9634146, 11125035, 11875278, 12376704, 15368530, 15571623 and 1 more]; GPBAR1 [PMID 15627515, 23022524]; GSTO1 [PMID 16930657, 32406909]; HCAR3 [PMID 15627515, 19237584]; HRH1 [PMID 2419744, 11238657, 15627515, 19443731, 32061592]; HRH4 [PMID 11181941, 15627515, 17507084]; IFNG [PMID 15627515, 23747339, 26609140]; IL1B [PMID 15627515, 23747339]; ITPR1 [PMID 15627515, 17241155]; KCNN4 [PMID 14985237, 15627515]; KDR [PMID 15627515]; KNG1 [PMID 10535458, 15363968, 15627515, 18054572]; OR1D2 [PMID 15627515, 21454470]; P2RX3 [PMID 12694404, 15627515]; P2RX7 [PMID 15627515]; P2RY1 [PMID 12694404, 15627515]; P2RY2 [PMID 15627515]; P2RY4 [PMID 12694404, 15627515]; PAFAH1B1 [PMID 15001556, 15627515]; PDGFB [PMID 15627515, 19576918]; PKD1 [PMID 15001556, 15627515]; PKD2 [PMID 15001556, 15627515].
GABBR1 has its state changed by PLA2G1B [PMID 15528384, 15627515]; PNP [PMID 12928150, 19248796, 32406909]; PON2 [PMID 15627515, 16141008]; PRKCE [PMID 15627515, 16793902]; PRKD1 [PMID 15471852, 15627515]; PTGDR2 [PMID 15627515, 16256979]; PTGIR [PMID 15627515]; PTH [PMID 15627515, 16094769]; RYR1 [PMID 15627515, 16372898, 18719443, 19191329]; SCT [PMID 1220513, 15627515]; SLC6A1 [PMID 11125035, 15627515, 15981712, 21748804, 28621878]; SLC6A11 [PMID 11125035, 15627515, 21748804]; SLC6A13 [PMID 11125035, 15627515, 21748804]; SLC7A5 [PMID 11125035, 27818298]; SLCO1B1 [PMID 16479312, 32406909]; SPHK1 [PMID 15627515]; STIM1 [PMID 15627515, 18439569]; TGFA [PMID 9263032, 11527950, 15627515]; TGFB1 [PMID 15627515, 15703175]; TNF [PMID 15627515, 18704935, 23747339, 26609140]; TRPA1 [PMID 15627515, 17314320, 17684094, 19507004]; TRPC1 [PMID 15627515, 24953315]; TRPC6 [PMID 11535132, 14551041, 15627515, 21562303]; TRPM2 [PMID 15627515, 22036725]; TRPM7 [PMID 15627515, 19515901].
GABBR1 has its state changed by TRPV1 [PMID 11606325, 15627515, 16597917, 17332266, 17508023, 19602228]; TRPV2 [PMID 15627515]; TRPV4 [PMID 15627515, 18355916]; TRPV5 [PMID 15627515, 23747339]; TRPV6 [PMID 15627515, 17292493, 19996302, 21146870, 30170189]; VEGFA [PMID 14551041, 15627515, 30524369].
GABBR1 is affected by 17beta-estradiol [PMID 20660070]; 2,2,2-trifluoroethanol [PMID 10683198]; 3,3-diphenyl-N-(1-phenylethyl)-1-propanamine [PMID 15627515]; Arsenic [PMID 25304211]; Arsenic Trioxide [PMID 18231732]; Ca ++ [PMID 15627515]; Chloralose [PMID 10683198]; Ether [PMID 10683198]; T-2 toxin [PMID 34581912]; acrolein [PMID 32699268, 32845096]; acrylamide [PMID 28959563, 32763439]; all-trans-retinoic acid [PMID 21934132]; alpha-pinene [PMID 32699268]; aristolochic acid A [PMID 33212167]; arsenite(3-) [PMID 32406909]; benzo[a]pyrene [PMID 27901495]; bisphenol A [PMID 31601247]; chloral hydrate [PMID 10683198]; chlorobutanol [PMID 10683198]; dorsomorphin [PMID 27188386]; doxorubicin [PMID 29803840]; enflurane [PMID 10683198]; ethylene glycol bis(2-aminoethyl)tetraacetic acid [PMID 15627515]; fulvestrant [PMID 31601247]; gabapentin.
GABBR1 is affected by gamma-aminobutyric acid [PMID 10683198, 11125035]; gold molecular entity [PMID 34973136]; isoflurane [PMID 10683198]; lead(0) [PMID 28903495]; methoxyflurane [PMID 10683198]; ozone [PMID 32699268, 32845096]; phenylmercury acetate [PMID 26272509, 27188386]; picoxystrobin [PMID 33512557]; progesterone [PMID 20660070]; sevoflurane [PMID 10683198]; sodium arsenite [PMID 34032870]; tebufenpyrad [PMID 33512557]; tert-butanol [PMID 10683198]; tribromoethanol [PMID 10683198]; trichloroethene [PMID 10683198]; trifluoperazine [PMID 15627515]; valproic acid [PMID 17963808, 25979313, 28001369, 32428529]; volatile organic compound [PMID 32699268].
GABBR1 is in a complex with G3BP1; GABBR2 [PMID 9872316, 14681455].